Smad2: innate immunity interactions
Curated in InnateDB. Organism: Mus musculus.

- Irf4 physically associates with Smad2 (physical association). anti tag coimmunoprecipitation, epithelial cell, embryonic kidney cell line, PMID 23913959